Organism: Clostridium botulinum (strain ATCC 19397 / Type A)

Member: Bifunctional protein GlmU, gene glmU (CLB_3626), UniProt A7FPK2, EC 2.7.7.23, 2.3.1.157
  alpha-D-glucosamine 1-phosphate + acetyl-CoA = N-acetyl-alpha-D-glucosamine 1-phosphate + CoA + H(+) [RHEA:13725]
  N-acetyl-alpha-D-glucosamine 1-phosphate + UTP + H(+) = UDP-N-acetyl-alpha-D-glucosamine + diphosphate [RHEA:13509]
  Cofactors: Mg(2+)
  Location: Cytoplasm
  Evidence for the pathway: by sequence model

Pathway: LPS lipid A biosynthesis (bacterial outer membrane biogenesis) in Clostridium botulinum (strain ATCC 19397 / Type A).
